Left side:
- prostaglandin E2 [prostaglandin E2(1−)] (outside): CHEBI:606564; formula C20H31O5, charge -1; SMILES CCCCC[C@H](O)/C=C/[C@H]1[C@H](O)CC(=O)[C@@H]1C/C=C\CCCC(=O)[O-]
- 2 x (S)-lactate (inside): CHEBI:16651; formula C3H5O3, charge -1; SMILES C[C@H](O)C(=O)[O-]
Right side:
- prostaglandin E2 [prostaglandin E2(1−)] (inside): CHEBI:606564; formula C20H31O5, charge -1; SMILES CCCCC[C@H](O)/C=C/[C@H]1[C@H](O)CC(=O)[C@@H]1C/C=C\CCCC(=O)[O-]
- 2 x (S)-lactate (outside): CHEBI:16651; formula C3H5O3, charge -1; SMILES C[C@H](O)C(=O)[O-]
Reaction SMILES (left to right): CCCCC[C@H](O)/C=C/[C@H]1[C@H](O)CC(=O)[C@@H]1C/C=C\CCCC(=O)[O-].C[C@H](O)C(=O)[O-].C[C@H](O)C(=O)[O-]>>CCCCC[C@H](O)/C=C/[C@H]1[C@H](O)CC(=O)[C@@H]1C/C=C\CCCC(=O)[O-].C[C@H](O)C(=O)[O-].C[C@H](O)C(=O)[O-]
Status: approved, transport across a membrane, chemically balanced.

Enzymes curated in Swiss-Prot (3 proteins, 3 organisms):
- Homo sapiens (Human): SLCO2A1, Solute carrier organic anion transporter family member 2A1 (Q92959; experimental; PMID:10484490, PMID:11997326, PMID:26692285, PMID:27169804, PMID:8787677)
- Mus musculus (Mouse): Slco2a1, Solute carrier organic anion transporter family member 2A1 (Q9EPT5; experimental; PMID:10484490, PMID:18579702)
- Rattus norvegicus (Rat): Slco2a1, Solute carrier organic anion transporter family member 2A1 (Q00910; experimental; PMID:10484490, PMID:11880322, PMID:11997327, PMID:15044627, PMID:7754369)

Literature: PMID:20346915, PMID:11997326, PMID:8787677, PMID:26692285

These participants make up RHEA:74383: prostaglandin E2(out) + 2 (S)-lactate(in) = prostaglandin E2(in) + 2 (S)-lactate(out)
